MNXR205442: reaction in the MetaNetX namespace

Reaction: (S)-carnitine [side 1] + 13Z,16Z-Docosadienoylcarnitine [side 2] = (S)-carnitine [side 2] + 13Z,16Z-Docosadienoylcarnitine [side 1]
Mass and charge balanced. Transport between compartments.

The same reaction in each source database:
- VMH HMR_2772: L-Carnitine [mitochondrion] + 13Z,16Z-Docosadienoylcarnitine [cytosol] => L-Carnitine [cytosol] + 13Z,16Z-Docosadienoylcarnitine [mitochondrion]
- VMH HMR_2902: L-Carnitine [endoplasmic reticulum] + 13Z,16Z-Docosadienoylcarnitine [cytosol] => L-Carnitine [cytosol] + 13Z,16Z-Docosadienoylcarnitine [endoplasmic reticulum]
